Cleaved-DNA (cpd26737) in ModelSEED biochemistry

Synonyms: cleaved DNA

MetaCyc Cleaved-DNA

Formed in:
- DNA-With-Recognition-Site <=> Cleaved-DNA (rxn26031, EC 3.1.21.-)
- H2O + DNA-Cytosines <=> Cleaved-DNA (rxn40679, EC 3.1.21.8)
- H2O + DNA-With-Recognition-Site <=> Cleaved-DNA (rxn45094)
- 2 H2O + GTP + DNA-With-Recognition-Site <=> Phosphate + GDP + Cleaved-DNA (rxn58933)